TGFB signaling pathway
TGF-β in pancreatic cancer initiation and progression: two sides of the same coin. Wei Shen, et al. Cell Biosci. 2017;7:39. PMC5545849, F1

Overview of the TGF-β signaling pathway. TGF-β signaling is transduced through two pathways of Smad (canonical) and non-Smad (non-canonical). In Smad pathway, cell surface complexes of TGFβRI and TGFβRII phosphorylate upon TGF-β ligand binding and activate Smad2 and Smad3. Smad4 and activated Smad2/Smad3 form a Smads complex, and then interacts with other transcription factors to regulate transcription of target genes. TGF-β signaling also activates non-Smad pathways, including PI3K-Akt, Ras-Erk, p38, JNK, and GTPases

Automatic matches of the figure's words to Homo sapiens gene names (unchecked): TGFBR1, RHOA, CDC42
